SNORA46 (Homo sapiens): relations recorded in Comparative Toxicogenomics Database

SNORA46 is affected by Lactic Acid [PMID 30851411]; sunitinib [PMID 31533062]; versicolorin A [PMID 32106047].